# alpha2-adrenergic receptor specific agonist
KEGG drug group DG01655

## Class
  Cardiovascular agent
  DG01456  Adrenergic receptor agonist
  DG01450  alpha-Adrenergic receptor agonist
  DG01449  alpha2-Adrenergic receptor agonist

## Members
  Lofexidine
  D08141  Lofexidine (INN)
  D04765  Lofexidine hydrochloride (USAN)  <US>
  Methyldopa (levorotatory)
  D08205  Methyldopa (INN)
  D00405  Methyldopa (USP); Methyldopa hydrate (JP17)  <JP/US>
  Clonidine
  D00281  Clonidine (JAN/USP/INN)  <US>
  D00604  Clonidine hydrochloride (JP17/USP)  <JP/US>
  Guanfacine
  D08031  Guanfacine (INN)
  D00606  Guanfacine hydrochloride (JAN/USP)  <JP/US>
  Tizanidine
  D08611  Tizanidine (INN)
  D00776  Tizanidine hydrochloride (JP17/USP)  <JP/US>
  Dexmedetomidine
  D00514  Dexmedetomidine (USAN/INN)
  D01205  Dexmedetomidine hydrochloride (JAN/USP)  <JP/US>
  Apraclonidine
  D07461  Apraclonidine (INN)
  D01008  Apraclonidine hydrochloride (JAN/USP)  <JP/US>
  Detomidine
  D07795  Detomidine (INN)
  D03702  Detomidine hydrochloride (USAN)
  Medetomidine
  D08165  Medetomidine (INN)
  D04883  Medetomidine hydrochloride (USAN)
  Xylazine
  D08683  Xylazine (USP/INN)
  D06344  Xylazine hydrochloride (USP)
  D02076  Brimonidine tartrate (JAN/USAN)  <JP/US>
  D02388  Levonordefrin (USP); Corbadrine (INN)
  D08487  Romifidine (INN)
